Organism: Streptomyces griseus subsp. griseus (strain JCM 4626 / CBS 651.72 / NBRC 13350 / KCC S-0626 / ISP 5235)

Sub-pathway: L-histidine from 5-phospho-alpha-D-ribose 1-diphosphate
Step 2 of 9: Phosphoribosyl-ATP pyrophosphatase, gene hisE (SGR_6094), UniProt B1W4A6, EC 3.6.1.31
  1-(5-phospho-beta-D-ribosyl)-ATP + H2O = 1-(5-phospho-beta-D-ribosyl)-5'-AMP + diphosphate + H(+) [RHEA:22828]
  Location: Cytoplasm
  Evidence for the pathway: by sequence model
Step 3 of 9: Phosphoribosyl-AMP cyclohydrolase, gene hisI (SGR_5464), UniProt B1W0N3, EC 3.5.4.19
  1-(5-phospho-beta-D-ribosyl)-5'-AMP + H2O = 1-(5-phospho-beta-D-ribosyl)-5-[(5-phospho-beta-D-ribosylamino)methylideneamino]imidazole-4-carboxamide [RHEA:20049]
  Cofactors: Mg(2+), Zn(2+)
  Location: Cytoplasm
  Evidence for the pathway: by sequence model
Step 4 of 9: Phosphoribosyl isomerase A, gene priA (SGR_5455), UniProt B1W0M4, EC 5.3.1.16, 5.3.1.24
  1-(5-phospho-beta-D-ribosyl)-5-[(5-phospho-beta-D-ribosylamino)methylideneamino]imidazole-4-carboxamide = 5-[(5-phospho-1-deoxy-D-ribulos-1-ylimino)methylamino]-1-(5-phospho-beta-D-ribosyl)imidazole-4-carboxamide [RHEA:15469]
  N-(5-phospho-beta-D-ribosyl)anthranilate = 1-(2-carboxyphenylamino)-1-deoxy-D-ribulose 5-phosphate [RHEA:21540]
  Location: Cytoplasm
  Function: Involved in both the histidine and tryptophan biosynthetic pathways.
  Evidence for the pathway: by sequence model
Step 5 of 9: Imidazole glycerol phosphate synthase subunit HisF, gene hisF (SGR_5457), UniProt B1W0M6, EC 4.3.2.10
  5-[(5-phospho-1-deoxy-D-ribulos-1-ylimino)methylamino]-1-(5-phospho-beta-D-ribosyl)imidazole-4-carboxamide + L-glutamine = D-erythro-1-(imidazol-4-yl)glycerol 3-phosphate + 5-amino-1-(5-phospho-beta-D-ribosyl)imidazole-4-carboxamide + L-glutamate + H(+) [RHEA:24793]
  Location: Cytoplasm
  Evidence for the pathway: by sequence model
Step 6 of 9: Imidazoleglycerol-phosphate dehydratase, gene hisB (SGR_5452), UniProt B1W0M1, EC 4.2.1.19
  D-erythro-1-(imidazol-4-yl)glycerol 3-phosphate = 3-(imidazol-4-yl)-2-oxopropyl phosphate + H2O [RHEA:11040]
  Location: Cytoplasm
  Evidence for the pathway: by sequence model

Pathway: L-histidine biosynthesis (amino-acid biosynthesis) in Streptomyces griseus subsp. griseus (strain JCM 4626 / CBS 651.72 / NBRC 13350 / KCC S-0626 / ISP 5235).
